3,3'-dipropylthiacarbocyanine
Homo sapiens, Comparative Toxicogenomics Database, MeSH C091791

Effects on cell and tissue processes:
- 3,3'-dipropylthiacarbocyanine results in decreased positive regulation of mitochondrial membrane potential, in Hep G2 Cells (PMID 27510327)
